JWS Online model obeyesekere1-user

 Edit

obeyesekere1

A model of cell cycle behavior dominated by kinetics of a pathway stimulated by growth factors.

  • MN Obeyesekere
  • SO Zimmerman
  • ES Tecarro
  • G Auchmuty
Bull. Math. Biol. 1999; 61 (5): 917-934
Abstract
A modified version of a previously developed mathematical model [Obeyesekere et al., Cell Prolif. (1997)] of the G1-phase of the cell cycle is presented. This model describes the regulation of the G1-phase that includes the interactions of the nuclear proteins, RB, cyclin E, cyclin D, cdk2, cdk4 and E2F. The effects of the growth factors on cyclin D synthesis under saturated or unsaturated growth factor conditions are investigated based on this model. The solutions to this model (a system of nonlinear ordinary differential equations) are discussed with respect to existing experiments. Predictions based on mathematical analysis of this model are presented. In particular, results are presented on the existence of two stable solutions, i.e., bistability within the G1-phase. It is shown that this bistability exists under unsaturated growth factor concentration levels. This phenomenon is very noticeable if the efficiency of the signal transduction, initiated by the growth factors leading to cyclin D synthesis, is low. The biological significance of this result as well as possible experimental designs to test these predictions are presented.

Compartments (id, dimensions, size)
cell_1 cell 3.0 1.0
Species (id, initial quantity, compartment)
D_1 D 0.1 cell_1 (cell)
E2F_1 E2F 0.0 cell_1 (cell)
E_1 E 0.6 cell_1 (cell)
RP_1 RP 0.0 cell_1 (cell)
RS_1 RS 1.0 cell_1 (cell)
R_1 R 0.5 cell_1 (cell)
X_1 X 0.7 cell_1 (cell)

Reactions (id, equation, then rate law)
_1 cycD/CDK4 synthesis ∅ > D_1

aD_1 * (k_1 * GF_1 / (1 + k_1 * GF_1))
_7 pRB/E2F complex deassociation via cycE/CDK2 RS_1 > ∅

pE_1 * RS_1 * E_1 / (qE_1 + RS_1 + E_1)
cycECDK2degradation_1 cycE/CDK2 degradation E_1 > ∅

dE_1 * X_1 * E_1
cyclebreak_1 cycle break X_1 > ∅

dX_1 * X_1
cycleprogression_1 cycle progression ∅ > X_1

aX_1 * E_1 + f_1 * E2F_1 + g_1 * pow(X_1, 2) * E_1
cyclinCDK4degradation_1 cycD/CDK4 degradation D_1 > ∅

dD_1 * E_1 * D_1
cyclin_1 cycE/CDK2 synthesis ∅ > E_1

aE_1 * (1 + af_1 * E2F_1)
pRBE2Fcomplexassociation_1 pRB/E2F complex association R_1 > RS_1

pS_1 * E2F_1 * R_1
pRBE2FcomplexdeassociationviacycDCDK4_1 pRB/E2F complex deassociation via cycD/CDK4 RS_1 > ∅

pD_1 * RS_1 * D_1 / (qD_1 + RS_1 + D_1)
pRBpdephosphorylation_1 pRB-p dephosphorilation ∅ > R_1

pX_1 * RP_1 * X_1 / (qX_1 + RP_1 + X_1)

Global parameters

Id Value
GF_1 6.3
RT_1 2.5
aD_1 0.4
aE_1 0.16
aX_1 0.08
af_1 0.9
dD_1 0.4
dE_1 0.2
dX_1 1.04
f_1 0.2
g_1 0.528
k_1 0.05
pD_1 0.48
pE_1 0.096
pS_1 0.6
pX_1 0.48
qD_1 0.6
qE_1 0.6
qX_1 0.8
theta_1 1.5
unpho_RB 0.0

Local parameters

Id Value Reaction

Assignment rules

RP_1 = RT_1 - RS_1 - R_1
E2F_1 = theta_1 - RS_1
unpho_RB = R_1 + RS_1

Rate rules

Algebraic rules

Trigger Assignments